Reaction: UDP (MNXM1102128) + Lactoneotetraosylceramide (MNXM6313) = (Gal)1 (Glc)1 (GlcNAc)1 (Cer)1 (MNXM1104052) + UDP-alpha-D-galactose (MNXM1104754)
Not balanced or not checked.
Compounds:
- UDP (MNXM1102128; chebi:58223), C9H11N2O12P2, charge -3, SMILES O=C1C=CN([C@@H]2O[C@H](COP(=O)([O-])OP(=O)([O-])[O-])[C@@H](O)[C@H]2O)C(=O)N1
- Lactoneotetraosylceramide (MNXM6313; biggM:gal14acglcgalgluside_hs), C45H79N2O23*, charge 0, SMILES [*]C(=O)N[C@@H](CO[C@@H]1O[C@H](CO)[C@@H](O[C@@H]2O[C@H](CO)[C@H](O)[C@H](O[C@@H]3O[C@H](CO)[C@@H](O[C@@H]4O[C@H](CO)[C@H](O)[C@H](O)[C@H]4O)[C@H](O)[C@H]3NC(C)=O)[C@H]2O)[C@H](O)[C@H]1O)[C@H](O)/C=C/CCCCCCCCCCCCC
- (Gal)1 (Glc)1 (GlcNAc)1 (Cer)1 (MNXM1104052; biggM:acglcgalgluside_hs), C39H69N2O18*, charge 0, SMILES [*]C(=O)N[C@@H](CO[C@@H]1O[C@H](CO)[C@@H](O[C@@H]2O[C@H](CO)[C@H](O)[C@H](O[C@@H]3O[C@H](CO)[C@@H](O)[C@H](O)[C@H]3NC(C)=O)[C@H]2O)[C@H](O)[C@H]1O)[C@H](O)/C=C/CCCCCCCCCCCCC
- UDP-alpha-D-galactose (MNXM1104754; chebi:66914), C15H22N2O17P2, charge -2, SMILES O=C1C=CN([C@@H]2O[C@H](COP(=O)([O-])OP(=O)([O-])O[C@H]3O[C@H](CO)[C@H](O)[C@H](O)[C@H]3O)[C@@H](O)[C@H]2O)C(=O)N1

The same reaction in each source database:
- BiGG: H+ + Lactoneotetraosylceramide + UDP C9H11N2O12P2 = UDPgalactose + (Gal)1 (Glc)1 (GlcNAc)1 (Cer)1

Names: UDP-GlcNAc:betaGal beta-1,3-N-acetylglucosaminyltransferase 3, Golgi apparatus

Source identifiers: BiGG B3GNT310g
MetaNetX MNXR96173
